Organism: Salmonella enteritidis PT4 (strain P125109)

Member: tRNA-cytidine(32) 2-sulfurtransferase, gene ttcA (SEN1377), UniProt B5R4D8, EC 2.8.1.-
  cytidine(32) in tRNA + S-sulfanyl-L-cysteinyl-[cysteine desulfurase] + AH2 + ATP => 2-thiocytidine(32) in tRNA + L-cysteinyl-[cysteine desulfurase] + A + AMP + diphosphate + H(+) [RHEA:57048]
  Cofactors: Mg(2+), [4Fe-4S] cluster
  Location: Cytoplasm
  Evidence for the pathway: by sequence model
Member: Sulfur carrier protein TusA, gene tusA (SEN3401), UniProt B5R3X9
  Location: Cytoplasm
  Function: Sulfur carrier protein involved in sulfur trafficking in the cell. Part of a sulfur-relay system required for 2-thiolation during synthesis of 2-thiouridine of the modified wobble base 5-methylaminomethyl-2-thiouridine (mnm(5)s(2)U) in tRNA. Interacts with IscS and stimulates its cysteine desulfurase activity. Accepts an activated sulfur from IscS, which is then transferred to TusD, and thus determines the direction of sulfur flow from IscS to 2-thiouridine formation. Also appears to be involved in sulfur transfer for the biosynthesis of molybdopterin.
  Evidence for the pathway: by sequence model

Pathway: tRNA modification in Salmonella enteritidis PT4 (strain P125109).
